ZNF593 (zinc finger protein 593)
Signalling relations curated in SPIKE. Organism: Homo sapiens.

Interacts with: RAB1A (IP) [PMID 16169070]; PSMA3 (IP) [PMID 16713569]